EC 2.3.3.19: 2-phosphonomethylmalate synthase (BRENDA)
Synonyms: 2-phosphinomethylmalic acid synthase, FrbC, PMM synthase
MetaCyc pathways: FR-900098 and FR-33289 antibiotics biosynthesis

Protein:
- frbC (Q0ZQ46); Streptomyces rubellomurinus [Eliot 2008]
- Pmms (Q9LCB4); Streptomyces hygroscopicus, Streptomyces hygroscopicus SF-12932, Streptomyces hygroscopicus SF-1293 [Shimotohno 1986, Shimotohno 1988, Hidaka 1999]

Substrates and products:
- enzyme is homologous to homocitrate synthase; Streptomyces rubellomurinus [Eliot 2008]
- no substrates: propionyl-CoA or butyryl-CoA, pyruvate, alpha-ketoglutarate, deamino-alpha-ketodemethylphosphinothricin or phosphonopyruvate; Streptomyces hygroscopicus, Streptomyces hygroscopicus SF-1293 [Shimotohno 1988]
- the enzyme is stereospecifically similar to R-citrate synthase purified from obligate anaerobic bacteria; Streptomyces hygroscopicus, Streptomyces hygroscopicus SF-12932 [Shimotohno 1986]
- acetyl-CoA + H2O + 3-phosphonopyruvate -> (R)-2-(phosphonomethyl)malate + CoA; Streptomyces hygroscopicus, Streptomyces hygroscopicus SF-12932, Streptomyces hygroscopicus SF-1293 [Shimotohno 1986, Shimotohno 1988]
- acetyl-CoA + H2O + 3-phosphonopyruvate -> 2-(phosphonomethyl)malate + CoA; Streptomyces rubellomurinus [Eliot 2008]
- acetyl-CoA + H2O + oxalacetic acid -> ? + CoA; Streptomyces hygroscopicus [Shimotohno 1988]

Metals and ions:
- Co2+ (addition completeley restores inactivation by EDTA); Streptomyces hygroscopicus [Shimotohno 1988]
- Mn2+ (addition completeley restores inactivation by EDTA); Streptomyces hygroscopicus [Shimotohno 1988]

Inhibitors (-):
- EDTA (0.05 mM, no residual activity. Activtity can be completely restored by addition of Co2+, or Mn2+); Streptomyces hygroscopicus [Shimotohno 1988]
- iodoacetamide (1 mM, 18% residual activity); Streptomyces hygroscopicus [Shimotohno 1988]
- p-chloromercuribenzoate (0.1 mM, 2% residual activity); Streptomyces hygroscopicus [Shimotohno 1988]

KM:
- 0.05 mM for acetyl-CoA (pH 7.5, 30°C); Streptomyces hygroscopicus [Shimotohno 1988]
- 0.13 mM for oxalacetic acid (pH 7.5, 30°C); Streptomyces hygroscopicus [Shimotohno 1988]
- 0.39 mM for 3-phosphonopyruvate (pH 7.5, 30°C); Streptomyces hygroscopicus [Shimotohno 1988]

Function:
- physiological function (Brevibacterium lactofermentum cells expressing the enzyme convert 2-phosphinomethylmalic acid and citric acid to demethylphosphinothricin and glutamic acid, respctively. Conversion of 2-phosphinomethylmalic acid proceeds mechanistically in a manner analogous to or identical with the tricarboxylic acid cycle pathway); Streptomyces hygroscopicus [Hidaka 1999]
- physiological function (model pathway for endogenous synthesis of bialophos and demethylphosphinothricin); Streptomyces hygroscopicus [Shimotohno 1986]

Subunits:
- dimer (2 * 48000, SDS-PAGE); Streptomyces hygroscopicus [Shimotohno 1988]

Molecular weight:
- 48000 Da (2 * 48000, SDS-PAGE); Streptomyces hygroscopicus [Shimotohno 1988]
- 90000-98000 Da (gel filtration); Streptomyces hygroscopicus [Shimotohno 1988]

pH optimum:
- 8; Streptomyces hygroscopicus [Shimotohno 1988]

Temperature optimum:
- 30 °C; Streptomyces hygroscopicus [Shimotohno 1988]

Cloning:
- expression in Brevibacterium lactofermentum; Streptomyces hygroscopicus [Hidaka 1999]
- expression in Escherichia coli; Streptomyces rubellomurinus [Eliot 2008]

Purification:
- from cell-free extract; Streptomyces hygroscopicus [Shimotohno 1988]

Names used:
- FrbC; Streptomyces rubellomurinus [Eliot 2008]

References:
[Eliot 2008] Eliot, A.; Griffin, B.; Thomas, P.; Johannes, T.; Kelleher, N.; Zhao, H.; Metcalf, W. Cloning, expression, and biochemical characterization of Streptomyces rubellomurinus genes required for biosynthesis of antimalarial compound FR900098 (2008), Chem. Biol., 15, 765-770.
[Shimotohno 1986] Shimotohno, K.; Seto, H.; Otake, N.; Imai, S.; Satoh, A. Studies on the biosynthesis of bialaphos (SF-1293). 7. The absolute configuration of 2-phosphinomethylmalic acid, a biosynthetic intermediate of bialaphos (1986), J. Antibiot., 39, 1356-1359.
[Shimotohno 1988] Shimotohno, K.; Seto, H.; Ōtake, N.; Imai, S.; Murakami, T. Studies on the biosynthesis of bialaphos (SF-1293). 8. Purification and characterization of 2-phosphinomethylmalic acid synthase from Streptomyces hygroscopicus SF-1293 (1988), J. Antibiot., 41, 1057-1065.
[Hidaka 1999] Hidaka, T.; Shimotohno, K.; Morishita, T.; Seto, H. Studies on the biosynthesis of bialaphos (SF-1293). 18. 2-phosphinomethylmalic acid synthase: A descendant of (R)-citrate synthase? (1999), J. Antibiot., 52, 925-931.